Possible Homo sapiens genes, matched automatically to the figure's text: PDK1, CDC42, NOD2, NOD1, TRAF6, PAK1, TNF, TLR2, TLR4, MYD88, TLR5, TLR9

Caption: Salmonella infection activates toll like receptors (TLRs) and other pathogen-associated molecular pattern receptors causing strong inflammation. A. Lipoprotein components of the cell wall activate TLR2. B. lipopolysaccharides activate TLR4. C. CpG oligodeoxynucleotides of DNA activate TLR9. D. Bacterial flagellin activates TLR5. E. The peptidoglycan components activate the intracellular NOD receptors. Activation of TLRs and NOD receptors triggers a cascade of reactions that lead to the activation of NF-κB, interferon regulatory factors, and activator protein-1, resulting in the release of proinflammatory cytokines [122,123]. The various SPI-1 T3SS effectors, which are injected into host cells during Salmonella invasion, augment the inflammation. F. The SPI-1 T3SS effectors SopE, SopE2, and SopB activate Cdc42. Activation of Cdc42 leads to the formation of a PAK1/TRAF6/TAK1 complex and the phosphorylation of PAK1 which in turn activates NF-κB leading to the production of pro-inflammatory cytokines [113]. G. SipA activates NOD1/NOD2 signaling pathway causing subsequent RIP2-mediated production of NF-κB-dependent inflammatory responses [115]. H. SspH2 augments NOD1 mediated NF-κB activation [114]. I. SipB activates caspase-1 and induces the release of IL-18 from DCs and macrophages. IL-18 induces T cells to produce IFN-γ [116]. J. SopA contributes to the host cell invasion and augments the inflammatory response [111]. K. SopF activates PDK1 to phosphorylate RSK which downregulates caspase 8. Inactivation of caspase 8 inhibits apoptosis and pyroptosis while promoting necroptosis [117]
Paper: Engineering Salmonella as an immune-metabolic modulator of the tumor microenvironment. Kontham Kulangara Varsha, et al. Trends Biotechnol. 2026 Mar 11;NA(NA). PMC13151891, F1
Pathway figure: Innate immune-stimulatory effects of Salmonella
